A human disease entry

[Genes]
  (GINGF1) SOS1 (SOS Ras/Rac guanine nucleotide exchange factor 1)
  (GINGF5) REST (RE1 silencing transcription factor)

[Pathways]
  MAPK signaling pathway (hsa04010)

The disease described above: Hereditary gingival fibromatosis
KEGG disease H01250
Category: Digestive system disease

Hereditary gingival fibromatosis (GINGF) is a rare autosomal dominant overgrowth condition characterized by a benign, slowly progressive, nonhemorrhagic, fibrous enlargement of maxillary and mandibular keratinized gingiva. Four gene loci have been mapped for autosomal dominant GINGF. Although the molecular basis of HGF remains largely unknown, a SOS1 gene mutation is identified. Recently, it has been reported that REST final-exon-truncating mutations cause GINGF.

[Classification]
  Human diseases > Digestive system diseases > Mouth and dental diseases
  Human diseases in ICD-11 classification > 13 Diseases of the digestive system > Diseases or disorders of orofacial complex > DA0D  Certain specified disorders of gingival or edentulous alveolar ridge

[Cross-references]
  ICD-11: DA0D.1
  ICD-10: K06.1
  MeSH: D005351
  OMIM: 135300 617626

[References]
  Hart TC et al. A mutation in the SOS1 gene causes hereditary gingival fibromatosis type 1. Am J Hum Genet 70:943-54 (2002) doi:10.1086/339689
  Pampel M et al. Refinement of the GINGF3 locus for hereditary gingival fibromatosis. Eur J Pediatr 169:327-32 (2010) doi:10.1007/s00431-009-1034-9
  Bayram Y et al. REST Final-Exon-Truncating Mutations Cause Hereditary Gingival Fibromatosis. Am J Hum Genet 101:149-156 (2017) doi:10.1016/j.ajhg.2017.06.006
